A lipid-related gene of Caenorhabditis elegans (LIPID MAPS Proteome Database).

GO function: hydrolase activity (IEA)
GO process: lipid metabolic process (IEA)
Domains: Alpha/Beta hydrolase fold; Fungal lipase-like domain

The entry described above is CELE_ZK262.2, Protein ZK262.2 (Caenorhabditis elegans).